EC 3.4.22.61: caspase-8 (BRENDA) (part 6 of 9)
Reaction: strict requirement for Asp at position P1 and has a preferred cleavage sequence of (Leu/Asp/Val)-Glu-Thr-Asp-/-(Gly/Ser/Ala)

Function (continued):
- physiological function (cleavage by caspase 8 and the subsequent association with the outer mitochondrial membrane are two critical events that activate BH3-only protein Bid during death receptor-mediated apoptosis); Homo sapiens [Huang 2016]
- physiological function (cleavage of Atg3 protein by caspase-8 regulates autophagy during receptor-activated cell death); Homo sapiens [Oral 2012]
- physiological function (infection by Trypanosoma cruzi induces caspase-8 activity and caspase-8 inhibition increases trophoblast cells infection while decreases parasite-induced cellular differentiation and apoptotic cell death, but not cellular proliferation); Homo sapiens [Carrillo 2016]
- physiological function (interleukin-1beta production after hypoxia might be associated with caspase-8 rather than caspase-1); Sus scrofa [Angelis 2015]
- physiological function (mature caspase-8 cleaves a huge number of different cellular substrates in the cytosol. Under apoptotic stimuli, caspase-8 undergoes catalytic autocleavage to generate the proapoptotic mature tetramer to induce apoptosis); Homo sapiens [Zhao 2010]
- physiological function (neuronal death in Tg(DELTACR) mice is not accompanied by activation of caspase-8); Mus musculus [Christensen 2010]
- physiological function (programmed cell death involves the caspase-8-dependent extrinsic pathway); Homo sapiens [Chattopadhyay 2010]
- physiological function (targeting of caspase-8 substrates to the plasma membrane accelerates apoptosis); Homo sapiens [Beaudouin 2013]
- physiological function (the Fas-associated protein with a death domain and subsequent activated caspase-8 are responsible for double-stranded RNA-dependent protein kinase-induced apoptosis in recombinant virus-infected cells); Mus musculus [Couturier 2010]
- physiological function (the enzyme is a key mediator of neuronal apoptosis); Homo sapiens [Ahmad 2014]

Expression:
- after cecropin A treatment for 24 h at concentrations of 0.03 or 0.04 mM, the activity of caspase-8 does not increase; Homo sapiens [Ceron 2010]
- expression, nuclear fragmentation and caspase-8 activation are not decreased significantly in R393E mutant C-terminal pseudo death effector domain of HIPPI-cells in comparison to that obtained with wild type C-terminal pseudo death effector domain of HIPPI-cells; Homo sapiens [Banerjee 2010]
- no change in caspase-8 expressions is observed in ischemic preconditioning livers; Homo sapiens [Esposti 2010]
- there is no significant increase of caspase-8 activity in 0.05 mM goniothalamin treatment from 2 up to 12 h; Homo sapiens [Chan 2010]
- administration of gentamicin/ethacrynic acid fails to induce expression of caspase-8 additional information; Chinchilla lanigera [Ding 2010]
- down-regulated (a significant downregulation in CASP8 expression is observed after cell activation in multiple sclerosis patients homozygotes for the protective (ACT/ACT) and risk haplotypes (GCA/GCA)); Homo sapiens [Camina-Tato 2010]
- down-regulated (caspase 8 mRNA is undetectable in neonatal astrocytes); Rattus norvegicus [Barca 2010]
- down-regulated (caspase-8 activity remains low when human gingival epithelial cells are incubated with 50 ng/ml H2S in air containing 5% CO2 for 24, 48 or 72 h); Homo sapiens [Calenic 2010]
- down-regulated (histone deacetylase inhibition leads to transcriptional suppression of cellular FLIP, which negatively regulates extrinsic apoptosis by preventing the recruitment of caspase-8 to the death-inducing signaling complex); Homo sapiens [Darvas 2010]
- down-regulated (inactivation of protein-associated splicing factor by siRNA significantly decreases the level of caspase-8 in macrophages, significant suppression of caspase-8 activation is observed in both macrophages infected with wild type Mycobacterium tuberculosis H37Rv and with the complemented 31G12 strain containing the pLD31G12-3 construct); Homo sapiens [Danelishvili 2010]
- down-regulated (processing of caspase-8 and its enzymatic activity is reduced in Chlamydia trachomatis-infected cells and coincides with a decrease in Bid truncation, caspase-8 inhibition by Chlamydia is dependent on cFlip); Homo sapiens [Boehme 2010]
- down-regulated (protein expression of precursor of caspase 8 is decreased 1.3fold in rats receiving 5mg/kg/day of perfluoroalkyl acid-perfluorononanoic acid); Rattus norvegicus [Fang 2010]
- down-regulated (transient expression of GFP-Hippi in cells with reduced Huntingtin interacting protein-1 significantly decreases nuclear fragmentation and caspase-8 activation); Homo sapiens [Banerjee 2010]
- up-regulated (0.0375 mg/ml para-phenylenediamine enhances caspase-8 activity in Mardin-Darby canine kidney cells (slight increase of activity after 3 h of treatment and significant increase after 6 h of treatment)); Canis lupus familiaris [Chen 2010b]
- up-regulated (30 h after treatment with ionizing radiation (20 Gy), there is an activation of caspase 8); Homo sapiens [Bertollo 2010]
- up-regulated (4 mM butyrate and propionate but not acetate can induce non-activated and lipopolysaccharide- or tumor necrosis factor-alpha-activated neutrophil apoptosis by caspase-8 pathway); Homo sapiens [Aoyama 2010]
- up-regulated (Dryopteris crassirhizoma extract (0.1 mg/ml for 24-48 h) causes the cleavage of pro-caspase-8 in PC3-MM2 cells, indicating the increased activity of this caspase); Homo sapiens [Chang 2010b]
- up-regulated (NPI-0052 plus lenalidomide-induced apoptosis is associated with activation of caspase-8); Homo sapiens [Chauhan 2010]
- up-regulated ([Me(2)Ga(S-imi)](2) causes apoptosis by upregulation of caspases 8); Homo sapiens [Gallego 2011]
- up-regulated (alphavirus Semliki Forest virus and its derived vectors induce apoptosis in mammalian cells followed by the activation of caspase-8); Mus musculus [Barry 2010]
- up-regulated (at the onset of heat acclimation (34°C, 2 days) increased caspase 8 activity confirms activation of the extrinsic (Fas ligand) apoptosis pathway); Rattus norvegicus [Assayag 2010]
- up-regulated (caspase-8 is activated by arsenic trioxide during neutrophil apoptosis, after 3 h a slight caspase-8 activity is observed only in arsenic trioxide-induced neutrophils); Homo sapiens [Binet 2010]
- up-regulated (eosinophil cationic protein induces caspase-8 activation through mitochondria-independent pathway); Homo sapiens [Chang 2010a]
- up-regulated (extracellular signal-regulated kinase activity induces caspase-8 activation); Homo sapiens [Cagnol 2010]
- up-regulated (genistein triggers the receptor-mediated apoptotic pathway through activation of caspase-8, the highest activation of caspase-8 occurs after treatment with the combination of Bcl-2 siRNA and genistein (0.01 mM)); Homo sapiens [George 2010]
- up-regulated (in cells exposed to 0.5 mM UDP for 4.5 h, the activation of caspase-8 increases about 3fold); Homo sapiens [Apolloni 2010]
- up-regulated (mRNA levels, protein levels and activity of caspase-8 is increased in a dose-dependent manner in livers (up to 2.14fold) and lungs (up to 2.12fold) of rats after SO2 inhalation (treated with 14, 28, and 56 mg/m3 SO2 for 7 days at 6 h/day)); Rattus norvegicus [Bai 2010a]
- up-regulated (procaspase-8 is cleaved after evodiamine treatment (0.001 and 0.01 mM) for 36 h and increases significantly at 60 h); Homo sapiens [Chen 2010a]
- up-regulated (recombinant tumor necrosis actor-alpha-treated and Mycobacterium tuberculosis 31G12-infected macrophages show caspase-8 activation); Homo sapiens [Danelishvili 2010]
- up-regulated (simvastatin does not induce caspase-8 activity); Homo sapiens [Ghavami 2010]
- up-regulated (sperm samples of Robertsonian translocation carrier patients show a higher proportion of spermatozoa with activated caspase-8 than those from fertile donors); Homo sapiens [Brugnon 2010]
- up-regulated (staurosporine-induced apoptosis induces caspase-8 activation); Homo sapiens [Chae 2010]
- up-regulated (the activity of caspase-8 increases about 50-60% in amyloid-beta peptide-treated cells compared to untreated cells); Mus musculus [Couturier 2010]
- up-regulated (the majority (78.3%) of HeLa cells reveals an activated caspase-8 after 8 h of coculture with adipose-derived-mesenchymal stromal/stem cell tumor necrosis factor-related apoptosis-inducing ligand); Homo sapiens [Grisendi 2010]
- up-regulated (there is an increase in active caspase-8 within 4 h of Helicobacter pylori infection in APE-1-downregulated cells relative to the control cells); Homo sapiens [Chattopadhyay 2010]
- up-regulated (transcripts and enzyme activity in gill tissue and hemocytes can be induced significantly after cold stress (by temperature drecrease from 15°C to 6°C or 2°C in 5 h) and heat stress (by increasing the seawater temperature from 15°C to 28°C or 32°C in 5 h)); Mytilus galloprovincialis, Mytilus coruscus [Zhang 2014]
- up-regulated (treatment of neonatal astrocytes with the demethylating agent 5-aza-dC leads to an increase in caspase 8mRNA levels in originally caspase 8-negative neonatal astrocytes); Rattus norvegicus [Barca 2010]
- up-regulated (treatment with 0.05 mM (2R,3S)-3',4',5,7-tetrahydroxyflavan-3-yl decanoate (catechin-C10) increases caspase-8 activity after 4 and 6 h); Homo sapiens [Ahmed 2010]
- up-regulated (tumor necrosis factorrelated apoptosis-inducing ligand, TRAIL, signaling induces caspase 8); Homo sapiens [Guicciardi 2011]

Localisation:
- LRRK2, FADD, and caspase-8 are components of a multiprotein complex; Homo sapiens [Ho 2009]
- Rab5 colocates with caspase-8 at integrin-rich regions such as focal adhesion, possibility of existence of caspase-8-c-src-p85a/caspase-8-p85a-c-src ternary complexes; Homo sapiens [Zhao 2010]
- active caspase-8 colocalizes with internalized TNF-R1 receptosomes, direct binding of caspase-8 to TNF-R1 on internalized receptosomes, molecular components of a potential signalling cascade from TNF-R1 to A-SMase via caspase-8 actually localize in the same subcellular compartment; Homo sapiens [Edelmann 2011]
- co-localization with Fas death domain, FADD; Rattus norvegicus [Guerleyen 2009]
- following caspase-8 recruitment to the DISC, cullin-3 is able to ubiquitinate caspase-8 which in turn recruits the ubiquitin-binding protein p62; Homo sapiens [Kantari 2011]
- cytoplasm; Homo sapiens [Chen 2009c]
- cytoplasm (caspase-8/cullin-3/p62 complex is translocates to the cytosol from where it induces apoptosis in a p62-dependent manner); Homo sapiens [Kantari 2011]
- cytosol; Homo sapiens, Mus musculus, Sus scrofa [Himeji 2002, Boatright 2004, Barbero 2008, Fan 2009, Balsas 2009, Inoue 2009, Goel 2009, Cardenas 2009, Beaudouin 2013, Angelis 2015]
- cytosol (mature caspase-8 is released into cytosol. The signaling complex containing p62 and polyubiquitinated active caspase-8 translocates to cytosol to form the proapoptotic speckle called as aggresome to induce cell apoptosis in a p62-dependent manner); Homo sapiens [Zhao 2010]
- lamellipodium (in addition to its cytosolic distribution, caspase 8 is recruited to lamella of migrating cells); Homo sapiens [Barbero 2008]
- lipid raft; Homo sapiens [Bidere 2006]
- membrane (lipid rafts); Homo sapiens [Gajate 2009]
- membrane (procaspase-8 is part of the trans-plasma membrane death-inducing signaling complex and is located on the cytosolic side. The activated enzyme is then released from the complex as caspase-8); Homo sapiens [Akagi 2011]
- mitochondrion; Rattus norvegicus, Homo sapiens, Cricetulus griseus [Zhu 2006, Su 2006, Zhu 2005, Fischer 2006, Wu 2011]
- mitochondrion (the mitochondrial membrane protein Cardif plays a role in caspase-8 translocation to mitochondria. The anionic mitochondria-specific phospho-lipid cardiolipin acts as a mitochondria-associated platform that is actually required for caspase-8 translocation in type II cells); Homo sapiens [Kantari 2011]
- nucleus (nuclear colocalization of caspase-8 and Fas-associated death domain, FADD); Homo sapiens [Hu 2009]
- plasma membrane (caspase-8 is significantly more active at the plasma membrane than within the cytosol upon CD95 activation); Homo sapiens [Beaudouin 2013]

Source tissue:
- barley detectable in skeletal muscle; Mus musculus [Sakamaki 1998]
- constitutive pro-caspase-8 protein expression; Homo sapiens [Garcia 2009]
- type I cells generate high levels of caspase-8; Rattus norvegicus [Guerleyen 2009]
- 8505C cell; Homo sapiens [Gallego 2011]
- A-253 cell; Homo sapiens [Gallego 2011]
- A-2780 cell; Homo sapiens [Gallego 2011]
- A-375 cell; Homo sapiens [Chen 2009c]
- A-549 cell; Homo sapiens [Goel 2009, Jin 2009, Gallego 2011]
- A-875 cell; Homo sapiens [Chen 2009c]
- adrenal gland (cleaved caspase-8 is detected in apoptotic cells in the adrenal gland); Mus musculus [Esaki 2010]
- AGS cell; Homo sapiens [Chattopadhyay 2010]
- aortic smooth muscle cell; Homo sapiens [Heo 2009]
- ARO cell; Homo sapiens [Chen 2010a]
- astrocyte; Mus musculus, Rattus norvegicus [Fuccio 2009, Barca 2010]
- astrocyte (no change in activity after irradiation); Homo sapiens [Afshar 2006]
- AtT-20 cell; Mus musculus [Gonzalvez 2010]
- B-cell; Homo sapiens [Boldin 1996]
- B-lymphocyte; Mus musculus, Homo sapiens [Beisner 2005, Carlucci 2009]
- B-lymphocyte (caspase-8 is dispensable for B-cell development, but its loss in B cells results in attenuated antibody production upon in vivo viral infection. Important role for caspase-8 in maintaining B-cell survival following stimulation of the Toll-like receptor (TLR)2, -3, and -4); Mus musculus [Lemmers 2007]
- BEAS-2B cell; Homo sapiens [Chang 2010a]
- BeWo cell (trophoblast cell line); Homo sapiens [Carrillo 2016]
- BL-60 cell; Homo sapiens [Medema 1997]
- blood plasma (the levels of caspase-3 and caspase-8 in plasma are both significantly higher than in sperm); Homo sapiens [Wei 2015]
- brain; Mus musculus [Sakamaki 1998, Jia 2009]
- brain (cleaved caspase-8 is detected in apoptotic cells in the brain); Mus musculus [Esaki 2010]
- brain (healthy and Parkinson disease brains, caspase-8 is selectively activated in brain tissue from patients with LRRK2 Parkinson disease); Homo sapiens [Ho 2009]
- brain (the activity increases in the acute phase after hypoxia in the brain of piglets); Sus scrofa [Angelis 2015]
- breast adenocarcinoma cell; Homo sapiens [Li 2012]
- breast cancer cell; Homo sapiens [Cheah 2009, Bonofiglio 2009, Choi 2009]
- BxPC-3 cell; Homo sapiens [Huang 2009]
- C-10 cell; Homo sapiens [Anathy 2009]
- C2C12 cell; Mus musculus [Eley 2010]
- cardiomyocyte (neonatal); Rattus norvegicus [An 2009]
- cerebellar granule neuron; Mus musculus [Christensen 2010]
- cerebral cortex (ipsilateral side); Mus musculus [Jia 2009]
- CHO cell; Cricetulus griseus [Zhu 2005]
- CHO cell (inhibition of caspase-8 enhances the viability of the CHO cells in both batch and fed-batch suspension cultures. Caspase-8 is possible involved in the apoptotic cell death in batch and fed-batch cultures of CHO cells); Cricetulus griseus [Yun 2007]
- cholangiocarcinoma cell; Homo sapiens [Guicciardi 2011]
- chondrocyte (ofloxacin induces apoptosis in microencapsulated juvenile rabbit chondrocytes by caspase-8-dependent mitochondrial pathway); Oryctolagus cuniculus [Sheng 2008]
- choriocarcinoma cell; Homo sapiens [Chen 2009b]
- commercial preparation (recombinant enzyme); Homo sapiens [Anathy 2009]
- coronary artery smooth muscle cell; Homo sapiens [Chan 2010]
- corpus striatum; Homo sapiens [Ho 2009]
- dendritic cell; Mus musculus [Cuda 2014]

References:
[Boldin 1996] Boldin, M.P.; Goncharov, T.M.; Goltsev, Y.V.; Wallach, D. Involvement of MACH, a novel MORT1/FADD-interacting protease, in Fas/APO-1- and TNF receptor-induced cell death (1996), Cell, 85, 803-815.
[Himeji 2002] Himeji, D.; Horiuchi, T.; Tsukamoto, H.; Hayashi, K.; Watanabe, T.; Harada, M. Characterization of caspase-8L: a novel isoform of caspase-8 that behaves as an inhibitor of the caspase cascade (2002), Blood, 99, 4070-4078.
[Sakamaki 1998] Sakamaki, K.; Tsukumo, S.I.; Yonehara, S. Molecular cloning and characterization of mouse caspase-8 (1998), Eur. J. Biochem., 253, 399-405.
[Medema 1997] Medema, J.P.; Scaffidi, C.; Kischkel, F.C.; Shevchenko, A.; Mann, M.; Krammer, P.H.; Peter, M.E. FLICE is activated by association with the CD95 death-inducing signaling complex (DISC) (1997), EMBO J., 16, 2794-2804.
[Boatright 2004] Boatright, K.M.; Deis, C.; Denault, J.B.; Sutherlin, D.P.; Salvesen, G.S. Activiation of caspases-8 and -10 by FLIP L (2004), Biochem. J., 382, 651-657.
[Afshar 2006] Afshar, G.; Jelluma, N.; Yang, X.; Basila, D.; Arvold, N.D.; Karlsson, A.; Yount, G.L.; Dansen, T.B.; Koller, E.; Haas-Kogan, D.A. Radiation-induced caspase-8 mediates p53-independent apoptosis in glioma cells (2006), Cancer Res., 66, 4223-4232.
[Bidere 2006] Bidere, N.; Snow, A.L.; Sakai, K.; Zheng, L.; Lenardo, M.J. Caspase-8 Regulation by Direct Interaction with TRAF6 in T Cell Receptor-Induced NF-kappaB Activation (2006), Curr. Biol., 16, 1666-1671.
[Zhu 2006] Zhu, J.; Liu, M.; Kennedy, R.H.; Liu, S.J. TNF-alpha-induced impairment of mitochondrial integrity and apoptosis mediated by caspase-8 in adult ventricular myocytes (2006), Cytokine, 34, 96-105.
[Su 2006] Su, C.L.; Huang, L.L.; Huang, L.M.; Lee, J.C.; Lin, C.N.; Won, S.J. Caspase-8 acts as a key upstream executor of mitochondria during justicidin A-induced apoptosis in human hepatoma cells (2006), FEBS Lett., 580, 3185-3191.
[Beisner 2005] Beisner, D.R.; Chen, I.L.; Kolla, R.V.; Hoffmann, A.; Hedrick, S.M. Cutting edge: innate immunity conferred by B cells is regulated by caspase-8 (2005), J. Immunol., 175, 3469-3473.
[Zhu 2005] Zhu, J.; Xiong, L.; Yu, B.; Wu, J. Apoptosis induced by a new member of saponin family is mediated through caspase-8-dependent cleavage of Bcl-2 (2005), Mol. Pharmacol., 68, 1831-1838.
[Fischer 2006] Fischer, U.; Stroh, C.; Schulze-Osthoff, K. Unique and overlapping substrate specificities of caspase-8 and caspase-10 (2006), Oncogene, 25, 152-159.
[Lemmers 2007] Lemmers, B.; Salmena, L.; Bidere, N.; Su, H.; Matysiak-Zablocki, E.; Murakami, K.; Ohashi, P.S.; Jurisicova, A.; Lenardo, M.; Hakem, R.; Hakem, A. Essential role for caspase-8 in Toll-like receptors and NFkappaB signaling (2007), J. Biol. Chem., 282, 7416-7423.
[Barbero 2008] Barbero, S.; Barila, D.; Mielgo, A.; Stagni, V.; Clair, K.; Stupack, D. Identification of a critical tyrosine residue in caspase 8 that promotes cell migration (2008), J. Biol. Chem., 283, 13031-13034.
[Yun 2007] Yun, C.Y.; Liu, S.; Lim, S.F.; Wang, T.; Chung, B.Y.; Jiat Teo, J.; Chuan, K.H.; Soon, A.S.; Goh, K.S.; Song, Z. Specific inhibition of caspase-8 and -9 in CHO cells enhances cell viability in batch and fed-batch cultures (2007), Metab. Eng., 9, 406-418.
[Sheng 2008] Sheng, Z.; Cao, X.; Peng, S.; Wang, C.; Li, Q.; Wang, Y.; Liu, M. Ofloxacin induces apoptosis in microencapsulated juvenile rabbit chondrocytes by caspase-8-dependent mitochondrial pathway (2008), Toxicol. Appl. Pharmacol., 226, 119-127.
[Fan 2009] Fan, J.P.; Kim, H.S.; Han, G.D. Induction of apoptosis by L-carnitine through regulation of two main pathways in Hepa1c1c 7 cells (2009), Amino Acids, 36, 365-372.
[Cheah 2009] Cheah, Y.H.; Nordin, F.J.; Tee, T.T.; Azimahtol, H.L.; Abdullah, N.R.; Ismail, Z. Antiproliferative property and apoptotic effect of xanthorrhizol on MDA-MB-231 breast cancer cells (2009), Anticancer Res., 28, 3677-3689.
[Balsas 2009] Balsas, P.; Lopez-Royuela, N.; Galan-Malo, P.; Anel, A.; Marzo, I.; Naval, J. Cooperation between Apo2L/TRAIL and bortezomib in multiple myeloma apoptosis (2009), Biochem. Pharmacol., 77, 804-812.
[Carlucci 2009] Carlucci, F.; Marinello, E.; Tommassini, V.; Pisano, B.; Rosi, F.; Tabucchi, A. A 57-gene expression signature in B-cell chronic lymphocytic leukemia (2009), Biomed. Pharmacother., 63, 663-671.
[Bonofiglio 2009] Bonofiglio, D.; Gabriele, S.; Aquila, S.; Qi, H.; Belmonte, M.; Catalano, S.; Ando, S. Peroxisome proliferator-activated receptor gamma activates fas ligand gene promoter inducing apoptosis in human breast cancer cells (2009), Breast Cancer Res. Treat., 113, 423-434.
[Inoue 2009] Inoue, S.; Browne, G.; Melino, G.; Cohen, G.M. Ordering of caspases in cells undergoing apoptosis by the intrinsic pathway (2009), Cell Death Differ., 16, 1053-1061.
[Choi 2009] Choi, E.J.; Ahn, W.S.; Bae, S.M. Equol induces apoptosis through cytochrome c-mediated caspases cascade in human breast cancer MDA-MB-453 cells (2009), Chem. Biol. Interact., 177, 7-11.
[Goel 2009] Goel, A.; Prasad, A.K.; Parmar, V.S.; Ghosh, B.; Saini, N. Apoptogenic effect of 7,8-diacetoxy-4-methylcoumarin and 7,8-diacetoxy-4-methylthiocoumarin in human lung adenocarcinoma cell line: role of NF-kappaB, Akt, ROS and MAP kinase pathway (2009), Chem. Biol. Interact., 179, 363-374.
[Huang 2009] Huang, S.; Okumura, K.; Sinicrope, F.A. BH3 mimetic obatoclax enhances TRAIL-mediated apoptosis in human pancreatic cancer cells (2009), Clin. Cancer Res., 15, 150-159.
[Chen 2009b] Chen, Y.X.; Lv, W.G.; Chen, H.Z.; Ye, F.; Xie, X. Methotrexate induces apoptosis of human choriocarcinoma cell line JAR via a mitochondrial pathway (2009), Eur. J. Obstet. Gynecol. Reprod. Biol., 143, 107-111.
[Fuccio 2009] Fuccio, C.; Luongo, C.; Capodanno, P.; Giordano, C.; Scafuro, M.A.; Siniscalco, D.; Lettieri, B.; Rossi, F.; Maione, S.; Berrino, L. A single subcutaneous injection of ozone prevents allodynia and decreases the over-expression of pro-inflammatory caspases in the orbito-frontal cortex of neuropathic mice (2009), Eur. J. Pharmacol., 603, 42-49.
[Jia 2009] Jia, J.; Guan, D.; Zhu, W.; Alkayed, N.J.; Wang, M.M.; Hua, Z.; Xu, Y. Estrogen inhibits Fas-mediated apoptosis in experimental stroke (2009), Exp. Neurol., 215, 48-52.
[Chen 2009c] Chen, N.; Gong, J.; Chen, X.; Meng, W.; Huang, Y.; Zhao, F.; Wang, L.; Zhou, Q. Caspases and inhibitor of apoptosis proteins in cutaneous and mucosal melanoma: expression profile and clinicopathologic significance (2009), Hum. Pathol., 40, 950-956.
[Jin 2009] Jin, D.; Ojcius, D.M.; Sun, D.; Dong, H.; Luo, Y.; Mao, Y.; Yan, J. Leptospira interrogans induces apoptosis in macrophages via caspase-8- and caspase-3-dependent pathways (2009), Infect. Immun., 77, 799-809.
[Cardenas 2009] Cardenas, M.G.; Zotta, E.; Marder, M.; Roguin, L.P. In vitro induction of apoptosis and in vivo effects of a flavone nitroderivative in murine mammary adenocarcinoma cells (2009), Int. J. Cancer, 125, 222-228.
[Hu 2009] Hu, G.; Barnes, B.J. IRF-5 is a mediator of the death receptor-induced apoptotic signaling pathway (2009), J. Biol. Chem., 284, 2767-2777.
[Anathy 2009] Anathy, V.; Aesif, S.W.; Guala, A.S.; Havermans, M.; Reynaert, N.L.; Ho, Y.S.; Budd, R.C.; Janssen-Heininger, Y.M. Redox amplification of apoptosis by caspase-dependent cleavage of glutaredoxin 1 and S-glutathionylation of Fas (2009), J. Cell Biol., 184, 241-252.
[An 2009] An, J.; Li, P.; Li, J.; Dietz, R.; Donath, S. ARC is a critical cardiomyocyte survival switch in doxorubicin cardiotoxicity (2009), J. Mol. Med., 87, 401-410.
[Ho 2009] Ho, C.C.; Rideout, H.J.; Ribe, E.; Troy, C.M.; Dauer, W.T. The Parkinson disease protein leucine-rich repeat kinase 2 transduces death signals via Fas-associated protein with death domain and caspase-8 in a cellular model of neurodegeneration (2009), J. Neurosci., 29, 1011-1016.
[Heo 2009] Heo, S.K.; Yun, H.J.; Park, W.H.; Park, S.D. Rhein inhibits TNF-alpha-induced human aortic smooth muscle cell proliferation via mitochondrial-dependent apoptosis (2009), J. Vasc. Res., 46, 375-386.
[Gajate 2009] Gajate, C.; Gonzalez-Camacho, F.; Mollinedo, F. Involvement of raft aggregates enriched in Fas/CD95 death-inducing signaling complex in the antileukemic action of edelfosine in Jurkat cells (2009), PLoS ONE, 4, e5044.
[Guerleyen 2009] Guerleyen, H.; Christiansen, H.; Tello, K.; Dudas, J.; Hermann, R.M.; Rave-Fraenk, M.; Hess, C.F.; Ramadori, G.; Saile, B. Irradiation leads to sensitization of hepatocytes to TNF-alpha-mediated apoptosis by upregulation of IkappaB expression (2009), Radiat. Environ. Biophys., 48, 85-94.
[Garcia 2009] Garcia, S.; Mera, A.; Gomez-Reino, J.J.; Conde, C. Poly(ADP-ribose) polymerase suppression protects rheumatoid synovial fibroblasts from Fas-induced apoptosis (2009), Rheumatology, 48, 483-489.
[Chattopadhyay 2010] Chattopadhyay, R.; Bhattacharyya, A.; Crowe, S.E. Dual regulation by apurinic/apyrimidinic endonuclease-1 inhibits gastric epithelial cell apoptosis during Helicobacter pylori infection (2010), Cancer Res., 70, 2799-2808.
[Christensen 2010] Christensen, H.M.; Dikranian, K.; Li, A.; Baysac, K.C.; Walls, K.C.; Olney, J.W.; Roth, K.A.; Harris, D.A. A highly toxic cellular prion protein induces a novel, nonapoptotic form of neuronal death (2010), Am. J. Pathol., 176, 2695-2706.
[Esaki 2010] Esaki, S.; Goshima, F.; Katsumi, S.; Watanabe, D.; Ozaki, N.; Murakami, S.; Nishiyama, Y. Apoptosis induction after herpes simplex virus infection differs according to cell type in vivo (2010), Arch. Virol., 155, 1235-1245.
[Esposti 2010] Esposti, D.D.; Domart, M.C.; Sebagh, M.; Harper, F.; Pierron, G.; Brenner, C.; Lemoine, A. Autophagy is induced by ischemic preconditioning in human livers formerly treated by chemotherapy to limit necrosis (2010), Autophagy, 6, 172-174.
[Ghavami 2010] Ghavami, S.; Mutawe, M.M.; Hauff, K.; Stelmack, G.L.; Schaafsma, D.; Sharma, P.; McNeill, K.D.; Hynes, T.S.; Kung, S.K.; Unruh, H.; Klonisch, T.; Hatch, G.M.; Los, M.; Halayko, A.J. Statin-triggered cell death in primary human lung mesenchymal cells involves p53-PUMA and release of Smac and Omi but not cytochrome c (2010), Biochim. Biophys. Acta, 1803, 452-467.
[Chauhan 2010] Chauhan, D.; Singh, A.V.; Ciccarelli, B.; Richardson, P.G.; Palladino, M.A.; Anderson, K.C. Combination of novel proteasome inhibitor NPI-0052 and lenalidomide trigger in vitro and in vivo synergistic cytotoxicity in multiple myeloma (2010), Blood, 115, 834-845.
[Chang 2010a] Chang, K.C.; Lo, C.W.; Fan, T.C.; Chang, M.D.; Shu, C.W.; Chang, C.H.; Chung, C.T.; Fang, S.L.; Chao, C.C.; Tsai, J.J.; Lai, Y.K. TNF-alpha mediates eosinophil cationic protein-induced apoptosis in BEAS-2B cells (2010), BMC Cell Biol., 11, 6-6.
[Grisendi 2010] Grisendi, G.; Bussolari, R.; Cafarelli, L.; Petak, I.; Rasini, V.; Veronesi, E.; De Santis, G.; Spano, C.; Tagliazzucchi, M.; Barti-Juhasz, H.; Scarabelli, L.; Bambi, F.; Frassoldati, A.; Rossi, G.; Casali, C.; Morandi, U.; Horwitz, E.M.; Paolucci, P.; Conte, P.; Dominici, M. Adipose-derived mesenchymal stem cells as stable source of tumor necrosis factor-related apoptosis-inducing ligand delivery for cancer therapy (2010), Cancer Res., 70, 3718-3729.
[Assayag 2010] Assayag, M.; Gerstenblith, G.; Stern, M.D.; Horowitz, M. Long- but not short-term heat acclimation produces an apoptosis-resistant cardiac phenotype: a lesson from heat stress and ischemic/reperfusion insults (2010), Cell Stress Chaperones, 15, 651-664.
[Boehme 2010] Boehme, L.; Albrecht, M.; Riede, O.; Rudel, T. Chlamydia trachomatis-infected host cells resist dsRNA-induced apoptosis (2010), Cell. Microbiol., 12, 1340-1351.
[Eley 2010] Eley, H.L.; Russell, S.T.; Tisdale, M.J. Mechanism of activation of dsRNA-dependent protein kinase (PKR) in muscle atrophy (2010), Cell. Signal., 22, 783-790.
[Ahmed 2010] Ahmed, K.; Wei, Z.L.; Zhao, Q.L.; Nakajima, N.; Matsunaga, T.; Ogasawara, M.; Kondo, T. Role of fatty acid chain length on the induction of apoptosis by newly synthesized catechin derivatives (2010), Chem. Biol. Interact., 185, 182-188.
[Bai 2010a] Bai, J.; Meng, Z. Expression of caspase and apoptotic signal pathway induced by sulfur dioxide (2010), Environ. Mol. Mutagen., 51, 112-122.
[Cagnol 2010] Cagnol, S.; Chambard, J.C. ERK and cell death: mechanisms of ERK-induced cell death--apoptosis, autophagy and senescence (2010), FEBS J., 277, 2-21.
[Ding 2010] Ding, D.; Jiang, H.; Salvi, R.J. Mechanisms of rapid sensory hair-cell death following co-administration of gentamicin and ethacrynic acid (2010), Hear. Res., 259, 16-23.
[Brugnon 2010] Brugnon, F.; Janny, L.; Communal, Y.; Darcha, C.; Szczepaniak, C.; Pellestor, F.; Vago, P.; Pons-Rejraji, H.; Artonne, C.; Grizard, G. Apoptosis and meiotic segregation in ejaculated sperm from Robertsonian translocation carrier patients (2010), Hum. Reprod., 25, 1631-1642.
[Binet 2010] Binet, F.; Chiasson, S.; Girard, D. Arsenic trioxide induces endoplasmic reticulum stress-related events in neutrophils (2010), Int. Immunopharmacol., 10, 508-512.
[Darvas 2010] Darvas, K.; Rosenberger, S.; Brenner, D.; Fritsch, C.; Gmelin, N.; Krammer, P.H.; Roesl, F. Histone deacetylase inhibitor-induced sensitization to TNFalpha/TRAIL-mediated apoptosis in cervical carcinoma cells is dependent on HPV oncogene expression (2010), Int. J. Cancer, 127, 1384-1392.
[Gallego 2011] Gallego, B.; Kaluderovic, M.R.; Kommera, H.; Paschke, R.; Hey-Hawkins, E.; Remmerbach, T.W.; Kaluderovic, G.N.; Gomez-Ruiz, S. Cytotoxicity, apoptosis and study of the DNA-binding properties of bi- and tetranuclear gallium(III) complexes with heterocyclic thiolato ligands (2011), Invest. New Drugs, 29, 932-944.
[Couturier 2010] Couturier, J.; Morel, M.; Pontcharraud, R.; Gontier, V.; Fauconneau, B.; Paccalin, M.; Page, G. Interaction of double-stranded RNA-dependent protein kinase (PKR) with the death receptor signaling pathway in amyloid beta (Abeta)-treated cells and in APPSLPS1 knock-in mice (2010), J. Biol. Chem., 285, 1272-1282.
[Chen 2010a] Chen, M.C.; Yu, C.H.; Wang, S.W.; Pu, H.F.; Kan, S.F.; Lin, L.C.; Chi, C.W.; Ho, L.L.; Lee, C.H.; Wang, P.S. Anti-proliferative effects of evodiamine on human thyroid cancer cell line ARO (2010), J. Cell. Biochem., 110, 1495-1503.
[Chang 2010b] Chang, S.H.; Bae, J.H.; Hong, D.P.; Choi, K.D.; Kim, S.C.; Her, E.; Kim, S.H.; Kang, C.D. Dryopteris crassirhizoma has anti-cancer effects through both extrinsic and intrinsic apoptotic pathways and G0/G1 phase arrest in human prostate cancer cells (2010), J. Ethnopharmacol., 130, 248-254.
[Camina-Tato 2010] Camina-Tato, M.; Fernandez, M.; Morcillo-Suarez, C.; Navarro, A.; Julia, E.; Edo, M.C.; Montalban, X.; Comabella, M. Genetic association of CASP8 polymorphisms with primary progressive multiple sclerosis (2010), J. Neuroimmunol., 222, 70-75.
[Chae 2010] Chae, S.S.; Yoo, C.B.; Jo, C.; Yun, S.M.; Jo, S.A.; Koh, Y.H. Caspases-2 and -8 are involved in the presenilin1/gamma-secretase-dependent cleavage of amyloid precursor protein after the induction of apoptosis (2010), J. Neurosci. Res., 88, 1926-1933.
[George 2010] George, J.; Banik, N.L.; Ray, S.K. Genistein induces receptor and mitochondrial pathways and increases apoptosis during BCL-2 knockdown in human malignant neuroblastoma SK-N-DZ cells (2010), J. Neurosci. Res., 88, 877-886.
[Calenic 2010] Calenic, B.; Yaegaki, K.; Murata, T.; Imai, T.; Aoyama, I.; Sato, T.; Ii, H. Oral malodorous compound triggers mitochondrial-dependent apoptosis and causes genomic DNA damage in human gingival epithelial cells (2010), J. Periodontal Res., 45, 31-37.
[Barry 2010] Barry, G.; Fragkoudis, R.; Ferguson, M.C.; Lulla, A.; Merits, A.; Kohl, A.; Fazakerley, J.K. Semliki Forest virus induced endoplasmic reticulum stress accelerates apoptotic death of mammalian cells (2010), J. Virol., 84, 7369-7377.
[Apolloni 2010] Apolloni, S.; Finocchi, P.; DAgnano, I.; Alloisio, S.; Nobile, M.; DAmbrosi, N.; Volonte, C. UDP exerts cytostatic and cytotoxic actions in human neuroblastoma SH-SY5Y cells over-expressing P2Y6 receptor (2010), Neurochem. Int., 56, 670-678.
[Barca 2010] Barca, O.; Carneiro, C.; Costoya, J.A.; Senaris, R.M.; Arce, V.M. Resistance of neonatal primary astrocytes against Fas-induced apoptosis depends on silencing of caspase 8 (2010), Neurosci. Lett., 479, 206-210.
[Banerjee 2010] Banerjee, M.; Datta, M.; Majumder, P.; Mukhopadhyay, D.; Bhattacharyya, N.P. Transcription regulation of caspase-1 by R393 of HIPPI and its molecular partner HIP-1 (2010), Nucleic Acids Res., 38, 878-892.
[Aoyama 2010] Aoyama, M.; Kotani, J.; Usami, M. Butyrate and propionate induced activated or non-activated neutrophil apoptosis via HDAC inhibitor activity but without activating GPR-41/GPR-43 pathways (2010), Nutrition, 26, 653-661.
[Ceron 2010] Ceron, J.M.; Contreras-Moreno, J.; Puertollano, E.; Cienfuegos, G.A.; Puertollano, M.A.; de Pablo, M.A. The antimicrobial peptide cecropin A induces caspase-independent cell death in human promyelocytic leukemia cells (2010), Peptides, 31, 1494-1503.
[Danelishvili 2010] Danelishvili, L.; Yamazaki, Y.; Selker, J.; Bermudez, L.E. Secreted Mycobacterium tuberculosis Rv3654c and Rv3655c proteins participate in the suppression of macrophage apoptosis (2010), PLoS ONE, 5, e10474.
[Gonzalvez 2010] Gonzalvez, F.; Pariselli, F.; Jalmar, O.; Dupaigne, P.; Sureau, F.; Dellinger, M.; Hendrickson, E.A.; Bernard, S.; Petit, P.X. Mechanistic issues of the interaction of the hairpin-forming domain of tBid with mitochondrial cardiolipin (2010), PLoS ONE, 5, e9342.
[Chen 2010b] Chen, S.C.; Chen, C.H.; Tioh, Y.L.; Zhong, P.Y.; Lin, Y.S.; Chye, S.M. Para-phenylenediamine induced DNA damage and apoptosis through oxidative stress and enhanced caspase-8 and -9 activities in Mardin-Darby canine kidney cells (2010), Toxicol. In Vitro, 24, 1197-1202.
[Chan 2010] Chan, K.M.; Rajab, N.F.; Siegel, D.; Din, L.B.; Ross, D.; Inayat-Hussain, S.H. Goniothalamin induces coronary artery smooth muscle cells apoptosis: the p53-dependent caspase-2 activation pathway (2010), Toxicol. Sci., 116, 533-548.
[Fang 2010] Fang, X.; Feng, Y.; Wang, J.; Dai, J. Perfluorononanoic acid-induced apoptosis in rat spleen involves oxidative stress and the activation of caspase-independent death pathway (2010), Toxicology, 267, 54-59.
[Bertollo 2010] Bertollo, C.M.; Correa, C.R.; Gomes, D.A.; Souza-Fagundes, E.M.; Goes, A.M. Effect of radiation treatment on newly established human breast cancer cell lines MACL-1 and MGSO-3 (2010), Tumour Biol., 31, 189-197.
[Kantari 2011] Kantari, C.; Walczak, H. Caspase-8 and Bid: caught in the act between death receptors and mitochondria (2011), Biochim. Biophys. Acta, 1813, 558-563.
[Wu 2011] Wu, Y.; Wang, D.; Wang, X.; Wang, Y.; Ren, F.; Chang, D.; Chang, Z.; Jia, B. Caspase 3 is activated through caspase 8 instead of caspase 9 during H2O2-induced apoptosis in HeLa cells (2011), Cell. Physiol. Biochem., 27, 539-546.
[Edelmann 2011] Edelmann, B.; Bertsch, U.; Tchikov, V.; Winoto-Morbach, S.; Perrotta, C.; Jakob, M.; Adam-Klages, S.; Kabelitz, D.; Schuetze, S. Caspase-8 and caspase-7 sequentially mediate proteolytic activation of acid sphingomyelinase in TNF-R1 receptosomes (2011), EMBO J., 30, 379-394.
[Guicciardi 2011] Guicciardi, M.E.; Mott, J.L.; Bronk, S.F.; Kurita, S.; Fingas, C.D.; Gores, G.J. Cellular inhibitor of apoptosis 1 (cIAP-1) degradation by caspase 8 during TNF-related apoptosis-inducing ligand (TRAIL)-induced apoptosis (2011), Exp. Cell Res., 317, 107-116.
[Akagi 2011] Akagi, T.; Shimizu, K.; Takahama, S.; Iwasaki, T.; Sakamaki, K.; Endo, Y.; Sawasaki, T. Caspase-8 cleavage of the interleukin-21 (IL-21) receptor is a negative feedback regulator of IL-21 signaling (2011), FEBS Lett., 585, 1835-1840.
[Zhao 2010] Zhao, Y.; Sui, X.; Ren, H. From procaspase-8 to caspase-8: revisiting structural functions of caspase-8 (2010), J. Cell. Physiol., 225, 316-320.
[Oral 2012] Oral, O.; Oz-Arslan, D.; Itah, Z.; Naghavi, A.; Deveci, R.; Karacali, S.; Gozuacik, D. Cleavage of Atg3 protein by caspase-8 regulates autophagy during receptor-activated cell death (2012), Apoptosis, 17, 810-820.
[Ahmad 2014] Ahmad, K.; Khan, S.; Adil, M.; Saeed, M.; Srivastava, A.K. Structure based molecular inhibition of Caspase-8 for treatment of multi-neurodegenerative diseases using known natural compounds (2014), Bioinformation, 10, 191-195.
[Beaudouin 2013] Beaudouin, J.; Liesche, C.; Aschenbrenner, S.; Hoerner, M.; Eils, R. Caspase-8 cleaves its substrates from the plasma membrane upon CD95-induced apoptosis (2013), Cell Death Differ., 20, 599-610.
[Li 2012] Li, X.; Zhao, Y.; Zhang, Y.; Du, N.; Ren, H. Tumor necrosis factor alpha stimulates Her-2 cleavage by activated caspase-8 (2012), Cell. Physiol. Biochem., 30, 889-897.
[Zhang 2014] Zhang, D.; Wang, H.W.; Yao, C.L. Molecular and acute temperature stress response characterizations of caspase-8 gene in two mussels, Mytilus coruscus and Mytilus galloprovincialis (2014), Comp. Biochem. Physiol. B, 177-178, 10-20.
[Cuda 2014] Cuda, C.M.; Misharin, A.V.; Gierut, A.K.; Saber, R.; Haines, G.K.; Hutcheson, J.; Hedrick, S.M.; Mohan, C.; Budinger, G.S.; Stehlik, C.; Perlman, H. Caspase-8 acts as a molecular rheostat to limit RIPK1- and MyD88-mediated dendritic cell activation (2014), J. Immunol., 192, 5548-5560.
[Carrillo 2016] Carrillo, I.; Droguett, D.; Castillo, C.; Liempi, A.; Munoz, L.; Maya, J.D.; Galanti, N.; Kemmerling, U. Caspase-8 activity is part of the BeWo trophoblast cell defense mechanisms against Trypanosoma cruzi infection (2016), Exp. Parasitol., 168, 9-15 .
[Wei 2015] Wei, X.; Li, Q.; Han, Z.; Lin, D.; Yu, P. Differences in caspase-8 and -9 activity and sperm motility in infertile males of Li nationality in China (2015), Int. J. Clin. Exp. Med., 8, 4721-4726 .
[Huang 2016] Huang, K.; Zhang, J.; ONeill, K.L.; Gurumurthy, C.B.; Quadros, R.M.; Tu, Y.; Luo, X. Cleavage by caspase 8 and mitochondrial membrane association activate the BH3-only protein Bid during TRAIL-induced apoptosis (2016), J. Biol. Chem., 291, 11843-11851 .
[Angelis 2015] Angelis, D.; Fontanez Nieves, T.D.; Delivoria-Papadopoulos, M. Temporal changes in caspase-1 and caspase-8 activities following brain hypoxia with and without Src kinase inhibition in a piglet animal model (2015), Neurochem. Res., 40, 2270-2279 .